MAP4K4 (mitogen-activated protein kinase kinase kinase kinase 4)
Homo sapiens, PhosphoSitePlus kinase-substrate dataset

Notation: residue and position, then seven residues on each side, with modifiable residues in lower case

Substrates (9):
- LATS1 (large tumor suppressor kinase 1): T1079 EHAFyEFtFRRFFDD (in vivo and in vitro)
- SMAD1 (SMAD family member 1): T322 sNVNRNStIENTRRH in MH2 (in vivo and in vitro)
- RDX (radixin): T564 AGRDKyKtLRQIRQG in ERM_C (in vivo)
- ADAM10 (ADAM metallopeptidase domain 10): S436 NNKFSLCsIRNISQV in Reprolysin_2 (in vivo and in vitro)
- EZR (ezrin): T567 QGRDkyKtLRQIRQG in ERM_C (in vivo)
- MSN (moesin): T558 LGRDKyKtLRQIRQG in ERM_C (in vivo and in vitro)
- HTT (huntingtin): S13 kLMkAFEsLksFQQQ (in vivo and in vitro); T3 _____MAtLEkLMkA (in vivo and in vitro)
- NR3C1 (nuclear receptor subfamily 3 group C member 1): T562 StWRIMTtLNMLGGR in Hormone_recep (in vitro); T519 SENPGNKtIVPAtLP (in vitro)
- MAP3K11 (mitogen-activated protein kinase kinase kinase 11): T738 EEEPRGGtVsPPPGT (in vivo and in vitro)
